Kinetic measurements of one enzymatic reaction
Salmonella typhimurium: succinyl-diaminopimelate desuccinylase (EC 3.5.1.18).
  forward direction; recombinant; pH 8, 37 °C; kcat 96 s^-1, concentration(Mn2+) 0.001 M, concentration(Asp-Ser) 0 to 0.005 M, Km(Asp-Ser) 0.00066 M

Reaction: H2O + Asp-Ser <-> L-Aspartate + L-Serine (SABIO-RK)